One subsystem of iLB1027_lipid, a genome-scale metabolic model of Phaeodactylum tricornutum CCAP 1055/1: 26 reactions and 2 genes.

- D-Glucose [extracellular space] <=> D-Glucose [cytosol]. Glucose transport  uniport, encoded by PHATRDRAFT_30620.
- D-Glucose [peroxisome/glyoxysome] <=> D-Glucose [cytosol]. Glucose transport via diffusion (vacuole [peroxisome] to cytosol), encoded by PHATRDRAFT_12520.
- Glycolate [chloroplast] => Glycolate [cytosol]. Glycolate transport, chloroplast, no gene assigned.
- S-Adenosyl-L-homocysteine [chloroplast] => S-Adenosyl-L-homocysteine [cytosol]. AHCYS transport, no gene assigned.
- L-Aspartate 4-semialdehyde [chloroplast] => L-Aspartate 4-semialdehyde [cytosol]. Aspartate semialdehyde transport, chloroplast, no gene assigned.
- NADH [peroxisome/glyoxysome] => NADH [cytosol]. NAD transporter, peroxisome, no gene assigned.
- O Acetyl L homoserine [mitochondria] => O Acetyl L homoserine [cytosol]. ACHMS transport, no gene assigned.
- NADP+ [chloroplast] => NADP+ [cytosol]. NADP transport  by free diffusion, chloroplast, no gene assigned.
- Acetate [mitochondria] => Acetate [cytosol]. Acetate transport  mitochondrial, no gene assigned.
- NADP+ [mitochondria] => NADP+ [cytosol]. NADP Transport from mitochondria to cytosol, no gene assigned.
- Formate [chloroplast] => Formate [cytosol]. Formate transport, no gene assigned.
- Riboflavin [chloroplast] => Riboflavin [cytosol]. Riboflavin transport, chloroplast, no gene assigned.
- FAD [chloroplast] => FAD [cytosol]. FAD transport by free diffusion, chloroplast, no gene assigned.
- Folate [extracellular space] + H+ [extracellular space] <=> Folate [cytosol] + H+ [cytosol]. Folate transport via proton simport, no gene assigned.
- L-Carnitine [mitochondria] => L-Carnitine [cytosol]. L carnitine transport out of mitochondria via diffusion, no gene assigned.
- Lipoamide [mitochondria] => Lipoamide [cytosol]. Lipoamide transport from the mitochondria to the cytosol, no gene assigned.
- 5'-Deoxyadenosine [mitochondria] => 5'-Deoxyadenosine [cytosol]. 5"-Deoxyadenosine transport from the mitochondria to the cytosol, no gene assigned.
- Carbon monoxide [chloroplast] => Carbon monoxide [cytosol]. CO transport via diffusion from the chloroplast to the cytosol, no gene assigned.
- FADH2 [chloroplast] => FADH2 [cytosol]. FADH2 transport, chloroplast, no gene assigned.
- O-Phospho-L-homoserine [chloroplast] => O-Phospho-L-homoserine [cytosol]. Coproporphyrinogen III transport from the chloroplast to the cytosol, no gene assigned.
- Hydrogen cyanide [extracellular space] <=> Hydrogen cyanide [cytosol]. Cyanide transport via diffusion (extracellular to cytosol), no gene assigned.
- Cyanate [extracellular space] <=> Cyanate [cytosol]. Cyanate transport, no gene assigned.
- Thiocyanate [cytosol] <=> Thiocyanate [extracellular space]. Thiocyanate transport via diffusion (cytosol to extracellular), no gene assigned.
- D-Lactate [extracellular space] <=> D-Lactate [cytosol]. D-Lactate transport, no gene assigned.
- Ethanol [extracellular space] <=> Ethanol [cytosol]. Ethanol reversible transport, no gene assigned.
- Quinolinate [mitochondria] => Quinolinate [cytosol]. Quinolinate reversible mitochondrial transport, no gene assigned.

Subsystem: Transport, cytosol